A drug

[Properties]
* Formula: C18H21F2N7O
* Exact mass: 389.1776
* Mol weight: 389.40

[Efficacy]
* Anti-inflammatory, Tyrosine kinase inhibitor

[Targets]
* JAK1
* TYK2

[Pathways of the targets]
* JAK-STAT signaling pathway (hsa04630)
* Th1 and Th2 cell differentiation (hsa04658)
* Th17 cell differentiation (hsa04659)

[Metabolism]
* Enzyme: CYP1A1, CYP1A2; CYP3A4

[Interactions]
* DDI search

[Class]
* Anti-inflammatory
* DG01985  Disease modifying anti-rheumatic drug (DMARD)
* DG02020  JAK inhibitor
* Metabolizing enzyme substrate
* DG01891  CYP1A1 substrate
* DG01892  CYP1A2 substrate
* DG01633  CYP3A/CYP3A4 substrate
* DG02913  CYP3A4 substrate

This drug is Brepocitinib (USAN).
KEGG drug D11537

[Classification]
* Drug groups > Anti-inflammatory > DG01985  Disease modifying anti-rheumatic drug (DMARD) > DG02020  JAK inhibitor > DG03044  Brepocitinib
* Drug groups > Metabolizing enzyme substrate > DG01891  CYP1A1 substrate > DG03044  Brepocitinib
* Drug groups > Metabolizing enzyme substrate > DG01892  CYP1A2 substrate > DG03044  Brepocitinib
* Drug groups > Metabolizing enzyme substrate > DG01633  CYP3A/CYP3A4 substrate > DG02913  CYP3A4 substrate > DG03044  Brepocitinib
* Target-based classification of drugs > Protein kinases > Non-receptor tyrosine kinases > JAK family > JAK1
* Target-based classification of drugs > Protein kinases > Non-receptor tyrosine kinases > JAK family > TYK2
* Drug metabolizing enzymes and transporters [br08309.html] > Drug metabolizing enzymes

[Comment]
* Treatment of immunological disorders
* Chemical structure group: DG03044
* Product (DG03044): D11538<US>

[Cross-references]
* CAS: 1883299-62-4
* PubChem: 384585513
* PDB-CCD: G4J[PDBj]
